terpendole B (cpd34828) in ModelSEED biochemistry

formula C27H35NO3, charge 0, mass 421.578; SMILES CC(C)(O)[C@@H]1CC2OC23C2CC[C@H]4Cc5c([nH]c6ccccc56)[C@]4(C)[C@@]2(C)CC[C@@H]3O1; InChIKey ZUYOYPXENZYYBN-DAJHMGNKSA-N

MetaCyc CPD-17195

Formed in:
- O2 + Reduced flavin + Terpendole G <=> H2O + Formate + 2 H+ + Flavin + terpendole B (rxn41970)
- 3 O2 + 3 Reduced flavin + Terpendole E <=> 4 H2O + Formate + 4 H+ + 3 Flavin + terpendole B (rxn46804)
Consumed in:
- 2 O2 + 2 Reduced flavin + terpendole B <=> 2 H2O + 2 H+ + 2 Flavin + terpendole I (rxn41449)